CCR8 (Homo sapiens): relations recorded in Comparative Toxicogenomics Database
Pathway Commons computed the links between genes from records about chemicals. Many just mean that two genes share a chemical or a treatment in the cited papers.

CCR8 changes the state of ALG2 [PMID 12055238, 18997320]; ALOX5 [PMID 7577949, 12055238]; ALPP [PMID 12055238, 16815919]; ANXA5 [PMID 11578147, 12055238, 16076491]; AOC1 [PMID 12055238, 12072962]; BID [PMID 12055238, 19284563]; CALM1 [PMID 12055238, 15381065, 15628869]; CAPN1 [PMID 12055238, 31398423]; CASR [PMID 12055238]; CDK5R1 [PMID 12055238, 18242949]; CP [PMID 12055238, 17242517]; F8 [PMID 11513607, 12055238]; GABBR1 [PMID 12055238, 15627515]; GABBR2 [PMID 12055238, 15627515]; GAST [PMID 9277405, 12055238]; IL1B [PMID 12055238, 21320518]; IL2 [PMID 12055238, 21320518]; ITGB1BP2 [PMID 12055238, 23184943]; ITIH1 [PMID 12055238, 16768462]; ITIH2 [PMID 12055238, 16768462]; MARCO [PMID 12055238, 18836211]; MGP [PMID 12055238, 18369157]; MMP2 [PMID 12055238, 22314268]; MMP9 [PMID 12055238, 22314268]; OCLN [PMID 11054866, 12055238].
CCR8 changes the state of PCDH19 [PMID 12055238, 18469813]; PRL [PMID 6197504, 12055238]; PRLR [PMID 6197504, 12055238]; PTK2 [PMID 10640419, 11054866, 12055238, 29803841]; RYR1 [PMID 12055238, 15381065, 15628869]; S100A13 [PMID 12055238, 16766622]; S100A2 [PMID 12055238, 17239974]; S100A8 [PMID 12055238, 17050004]; S100A9 [PMID 12055238, 17050004]; SOD1 [PMID 12055238]; SUGT1 [PMID 12055238, 23184943]; TJP1 [PMID 11054866, 12055238]; TNFAIP6 [PMID 12055238, 16768462]; TNNC1 [PMID 12055238, 18212018]; UMOD [PMID 12055238, 35263610]; WNT5A [PMID 12055238, 24658506].
CCR8 controls production of Ca ++ [PMID 12055238].
CCR8 is affected by 1-nitropyrene [PMID 19428942]; Aflatoxin B2 alpha [PMID 30157460]; Arsenic [PMID 24675094]; Arsenic Trioxide [PMID 27829220]; CGP 52608 [PMID 28238834]; aflatoxin B1 [PMID 30157460]; benzo[a]pyrene [PMID 27901495]; benzo[e]pyrene [PMID 30157460]; cyclophosphamide [PMID 17403535]; cyclosporin A [PMID 27989131]; fonofos [PMID 22847954]; iron(2+) sulfate (anhydrous) [PMID 19428942]; methapyrilene [PMID 30157460]; nickel sulfate [PMID 11145678, 18202158]; parathion [PMID 22847954]; silicon dioxide [PMID 19428942]; terbufos [PMID 22847954]; zinc dichloride [PMID 19428942].
CCR8 is in a complex with RORA.